Pyridoxal 5'-phosphate biosynthesis in Bacillus anthracis (strain CDC 684 / NRRL 3495)

Class: Cofactor biosynthesis

Member: Pyridoxal 5'-phosphate synthase subunit PdxS, gene pdxS (BAMEG_0016), UniProt C3LIY7, EC 4.3.3.6
  aldehydo-D-ribose 5-phosphate + D-glyceraldehyde 3-phosphate + L-glutamine = pyridoxal 5'-phosphate + L-glutamate + phosphate + 3 H2O + H(+) [RHEA:31507]
  Function: Catalyzes the formation of pyridoxal 5'-phosphate from ribose 5-phosphate (RBP), glyceraldehyde 3-phosphate (G3P) and ammonia. The ammonia is provided by the PdxT subunit. Can also use ribulose 5-phosphate and dihydroxyacetone phosphate as substrates, resulting from enzyme-catalyzed isomerization of RBP and G3P, respectively.
  Evidence for the pathway: by sequence model
Member: Pyridoxal 5'-phosphate synthase subunit PdxT, gene pdxT (BAMEG_0017), UniProt C3LIY8, EC 4.3.3.6, 3.5.1.2
  aldehydo-D-ribose 5-phosphate + D-glyceraldehyde 3-phosphate + L-glutamine = pyridoxal 5'-phosphate + L-glutamate + phosphate + 3 H2O + H(+) [RHEA:31507]
  L-glutamine + H2O = L-glutamate + NH4(+) [RHEA:15889]
  Function: Catalyzes the hydrolysis of glutamine to glutamate and ammonia as part of the biosynthesis of pyridoxal 5'-phosphate. The resulting ammonia molecule is channeled to the active site of PdxS.
  Evidence for the pathway: by sequence model
